Caption: Molecular mechanisms underlying the neuroprotective effect of EETs. EETs suppress the MMP-2 and MMP-9 to prevent mitochondrial dysfunction. EETs induce the expression of BDNF, then stimulate BDNF-TrkB signaling. Subsequently, BDNF-TrkB signaling stimulates the MEK–ERK–CREB signaling pathway, promoting neurite outgrowth, neurogenesis, and synaptic plasticity. Furthermore, EETs reduce oxidative stress and suppress ER stress through suppression of NF-kB and activation of Bcl-2, respectively. Moreover, EETs protect against apoptosis through suppressing the BAX and Caspase-3; MMP-2: matrix metalloproteinase-2; MMP-9: matrix metalloproteinase-9; BDNF: brain derived neurotrophic factor; TrkB: tropomyosin receptor kinase B; MEK: mitogen-activated protein kinase; ERK: extracellular signal-regulated kinase; CREB: cAMP response element binding protein; ER: endoplasmic reticulum; NF-κB: nuclear factor kappa-light-chain-enhancer of activated B cells; Bcl-2: B-cell lymphoma 2; BAX: Bcl-2-associated X protein. Made by Figdraw (www.figdraw.com, accessed on 24 March 2022).
Paper: Soluble Epoxide Hydrolase as a Therapeutic Target for Neuropsychiatric Disorders. Jiajing Shan, et al. Int J Mol Sci. 2022 May;23(9):4951. PMC9099663, F3
Pathway figure: Soluble Epoxide Hydrolase as a Therapeutic Target for Neuropsychiatric Disorders
